Organism: Homo sapiens

Regulation collected from pathway and interaction resources:
1. IRAK1 (Interleukin-1 receptor-associated kinase 1) activates [this gene product] [HINT, HPRD, InnateDB, Lit-BM-17, PhosphoPoint, SPIKE, Wang; PMID 10383454, 12138165, 21903422, 19166926, 17145710]
2. IRAK2 (Interleukin-1 receptor-associated kinase-like 2) acts on [this gene product] [HINT, HPRD, InnateDB, PhosphoPoint, SPIKE; PMID 10383454, 21903422, 17145710]
3. [this gene product] ([this gene product]) activates [this gene product] [HINT, HPRD, SPIKE; PMID 10383454, 33238146]
4. Signalling regulators without a cited paper, each activates [this gene product]: IL1R1, IL1RAP [Wang]
5. Signalling regulators without a cited paper, each inhibits [this gene product]: IL1RN [Wang]
6. FOXP3 (Forkhead box protein P3) regulates transcription of [this gene product] [HTRIdb; PMID 20554955]
7. JUN (Transcription factor Jun) induces transcription of [this gene product] [ExTRI, NTNU.Curated; PMID 22154382]
8. NR3C1 (Glucocorticoid receptor) induces transcription of [this gene product] [ENCODE-proximal, SIGNOR; PMID 25585690]
9. hsa-miR-155* targets the mRNA of [this gene product] [miRTarBase; PMID 20852130]

Intercellular roles and location: intracellular, receptor
NetPath pathways: Interleukin-1 (IL-1)

Target: IRAK3
Identifier: Q9Y616
Protein name: Interleukin-1 receptor-associated kinase 3